Organisms with evidence: Aspergillus sp. MF297-2
Source: MetaCyc
The source copy stores no step order; order and directions below are inferred from shared metabolites.

Reactions in order:
1. notoamide S => notoamide E
   no enzyme is linked to this step in the database
2. notoamide E + NADPH + H+ + oxygen => notoamide D + NADP+ + H2O (EC 1.14.13.-)
   enzyme: notoamide E monooxygenase, gene not recorded
   enzyme: notoamide E monooxygenase [Aspergillus sp. MF297-2], encoded by notB
3. notoamide E + NADPH + H+ + oxygen => notoamide C + NADP+ + H2O (EC 1.14.13.-)
   enzyme: notoamide E monooxygenase, gene not recorded
   enzyme: notoamide E monooxygenase [Aspergillus sp. MF297-2], encoded by notB
   follows step 1

Genes (1): notB

The pathway described above is: notoamide C and D biosynthesis

Identifier: PWY-7604
Pathway class: Alkaloid Biosynthesis
Expected taxonomic range: Fungi
